Pathway: hydrogen sulfide biosynthesis
Organism: Acidithiobacillus ferrooxidans (strain ATCC 53993 / BNL-5-31) (Leptospirillum ferrooxidans (ATCC 53993))

Class: Sulfur metabolism

Sub-pathway: hydrogen sulfide from sulfite (NADPH route)
Step 1 of 1: Sulfite reductase [NADPH] hemoprotein beta-component, gene cysI (Lferr_2721), UniProt B5EQW2, EC 1.8.1.2
  hydrogen sulfide + 3 NADP(+) + 3 H2O = sulfite + 3 NADPH + 4 H(+) [RHEA:13801]
  Cofactors: siroheme, [4Fe-4S] cluster
  Function: Component of the sulfite reductase complex that catalyzes the 6-electron reduction of sulfite to sulfide. This is one of several activities required for the biosynthesis of L-cysteine from sulfate.
  Evidence for the pathway: by sequence model
